Curated chemical-gene interactions, Comparative Toxicogenomics Database
Organism: Mus musculus

Interactions in context:
- SULT1A1 protein results in increased chemical synthesis of the compound (PMID 25053625)
- SULT1A1 results in increased chemical synthesis of the compound (PMID 29908303)
- SULT1D1 protein results in increased chemical synthesis of the compound (PMID 25053625)

Effects on cell and tissue processes:
- the compound results in increased DNA modification, in Blood (PMID 29908303)
- [the compound results in increased DNA modification] which results in increased chemical synthesis of N(2)-furfuryl-deoxyguanosine, in Blood (PMID 29908303)
- the compound results in increased protein modification process, in Blood (PMID 29908303)

Compound: 2-sulfoxymethylfuran (MeSH C000597570)
